MNXR172592: leukocyte elastase

Reaction: Succinyl-Ala-Ala-Pro-Val + coumarin 120 = Succinyl-Ala-Ala-Pro-Val-7-(4-methyl)coumarylamide + H2O
Not balanced or not checked.
EC numbers: 3.4.21.37 (leukocyte elastase); 3.4.21.76 (myeloblastin)

The same reaction in each source database:
- SABIO-RK 14766: H2O + Succinyl-Ala-Ala-Pro-Val-7-(4-methyl)coumarylamide = NH2Mec + Succinyl-Ala-Ala-Pro-Val
